Curated chemical-gene interactions, Comparative Toxicogenomics Database
Organism: Homo sapiens

The compound results in decreased expression of mRNA:
- AKR1C1, AKR1C2, AKR1C3, HSD17B2, PGR, SRD5A1 (PMID 23183084)

The compound results in increased expression of protein:
- IL4, IL6, PIBF1 (PMID 16045524)
- HSD17B2 (PMID 23183084)

The compound results in decreased activity of protein:
- AKR1C1, AKR1C3 (PMID 21182831)
- AKR1C2 (PMID 22245609)

The compound results in decreased expression of protein:
- IFNG, TNF (PMID 16045524)

The compound results in increased expression of mRNA:
- AKR1C1 (PMID 23183084)

The compound affects the activity of protein:
- PGR (PMID 16045524)

The compound affects the expression of protein:
- PIBF1 (PMID 15760377)

Interactions in context:
- AKR1C1 protein results in increased metabolism of the compound (PMID 21182831)
- the compound affects the reaction [Estradiol results in decreased expression of EDN1 protein] (PMID 12385860)
- Mifepristone inhibits the reaction [the compound results in decreased expression of IFNG protein] (PMID 16045524)
- Mifepristone inhibits the reaction [the compound results in increased expression of IL4 protein] (PMID 16045524)
- Mifepristone inhibits the reaction [the compound results in increased expression of IL6 protein] (PMID 16045524)
- Mifepristone inhibits the reaction [the compound results in decreased expression of TNF protein] (PMID 16045524)

Compound: Dydrogesterone (MeSH D004394)
